Organism: Caenorhabditis elegans

Receptors in cell-cell communication lists:
1. daf-2 (Insulin-like receptor): listed by Armingol 2022; Insulin signaling; secreted; ILP to IGFR; literature supported

Ligand: ins-6
Protein name: Probable insulin-like peptide beta-type 5